ZNF581 (Homo sapiens): relations recorded in Comparative Toxicogenomics Database

ZNF581 is affected by FR900359 [PMID 37730182]; Vincristine [PMID 23649840]; aflatoxin B1 [PMID 28458013]; benzo[a]pyrene [PMID 20106945]; carbamazepine [PMID 25979313]; chloropicrin [PMID 26352163]; cyclosporin A [PMID 25562108]; dimethylarsinous acid [PMID 23487506]; diuron [PMID 35967413]; hydrogen peroxide [PMID 21179406]; methylarsonous acid [PMID 23487506]; niclosamide [PMID 36318118]; ozone [PMID 35430440]; quercetin [PMID 21632981]; rotenone [PMID 29955902]; sunitinib [PMID 31533062]; tunicamycin [PMID 22378314]; urethane [PMID 28818685]; valproic acid [PMID 25979313].